Organism: Sphingopyxis alaskensis (strain DSM 13593 / LMG 18877 / RB2256) (Sphingomonas alaskensis)

Sub-pathway: riboflavin from 2-hydroxy-3-oxobutyl phosphate and 5-amino-6-(D-ribitylamino)uracil
Step 1 of 2: 6,7-dimethyl-8-ribityllumazine synthase, gene ribH (Sala_2982), UniProt Q1GNT5, EC 2.5.1.78
  (2S)-2-hydroxy-3-oxobutyl phosphate + 5-amino-6-(D-ribitylamino)uracil = 6,7-dimethyl-8-(1-D-ribityl)lumazine + phosphate + 2 H2O + H(+) [RHEA:26152]
  Evidence for the pathway: by sequence model

Pathway: riboflavin biosynthesis (cofactor biosynthesis) in Sphingopyxis alaskensis (strain DSM 13593 / LMG 18877 / RB2256) (Sphingomonas alaskensis).
